Kinetic measurements of one enzymatic reaction
Arabidopsis thaliana: 4-coumarate---CoA ligase (EC 6.2.1.12), 4CL1 (Q42524). Source: Three 4-coumarate:coenzyme A ligases in Arabidopsis thaliana represent two evolutionarily divergent classes in angiosperms (PMID 10417722).
  forward direction; rate law Michaelis-Menten; recombinant; pH 7.8, 22 °C; Vmax 6e-10 katal l^-1, Km(Ferulate) 0.000199 M, concentration(Ferulate) 5e-06 to 0.0008 M
Arabidopsis thaliana: 4-coumarate---CoA ligase (EC 6.2.1.12), 4CL1 (Q42524). Source: Identification of 4-coumarate:coenzyme A ligase (4CL) substrate recognition domains (PMID 11576429).
  forward direction; rate law Michaelis-Menten; recombinant; pH 7.8, 22 °C; Km(Ferulate) 5.67e-05 ± 1e-06 M, Vmax 0.0001195 ± 4.1e-06 katal g^-1, concentration(Ferulate) 5e-06 to 0.0006 M, concentration(Coenzyme A) 0.00033 M, concentration(ATP) 0.005 M
Arabidopsis thaliana: 4-coumarate---CoA ligase (EC 6.2.1.12), 4CL1 (Q42524), 4CL2 (Q9S725). Source: Identification of 4-coumarate:coenzyme A ligase (4CL) substrate recognition domains (PMID 11576429).
  forward direction
  values for mutant chimeric His6-tagged CL1::2/12, pH 7.8, 22.0 °C: Km(Ferulate) 0.002647 M
  values for mutant chimeric His6-tagged CL1::2/10, pH 7.8, 22.0 °C: Km(Ferulate) 0.000345 M
  values for mutant chimeric His6-tagged CL1::2/11, pH 7.8, 22.0 °C: Km(Ferulate) 7.43e-05 M
  values for mutant chimeric His6-tagged CL1::2/9, pH 7.8, 22.0 °C: Km(Ferulate) 0.002041 M
  values for mutant chimeric His6-tagged CL1::2/8, pH 7.8, 22.0 °C: Km(Ferulate) 0.0001209 M
  values for mutant chimeric His6-tagged CL1::2/5, pH 7.8, 22.0 °C: Km(Ferulate) 0.0001917 M
  values for mutant chimeric His6-tagged CL1::2/4, pH 7.8, 22.0 °C: Km(Ferulate) 9.77e-05 M
  values for mutant chimeric His6-tagged CL1::2/3, pH 7.8, 22.0 °C: Km(Ferulate) 5.07e-05 M
  values for wildtype His6-tagged CL1, pH 7.8, 22.0 °C: Km(Ferulate) 5.67e-05 M
Arabidopsis thaliana: 4-coumarate---CoA ligase (EC 6.2.1.12), 4CL4 (Q9LU36). Source: The 4-coumarate:CoA ligase gene family in Arabidopsis thaliana comprises one rare, sinapate-activating and three commonly occurring isoenzymes (PMID 14769935).
  forward direction; recombinant; Km(Ferulate) 2.6e-05 M, Vmax/Km(Ferulate) 6.6 l g^-1 s^-1, specific enz. activity 0.000153 mol s^-1 g^-1
Arabidopsis thaliana: 4-coumarate---CoA ligase (EC 6.2.1.12), 4CL2 (Q9S725). Source: Identification of the substrate specificity-conferring amino acid residues of 4-coumarate:coenzyme A ligase allows the rational design of mutant enzymes with new catalytic properties (PMID 11323416).
  forward direction
  values for mutant M293P, pH 7.8: Km(Ferulate) 0.000224 M
  values for mutant M293A, pH 7.8: Km(Ferulate) 0.000558 M
  values for mutant M293P/V294M, pH 7.8: Km(Ferulate) 0.000105 M
  values for mutant M293A/V294L, pH 7.8: Km(Ferulate) 0.000162 M
  values for mutant K320L, pH 7.8: Km(Ferulate) 0.000151 M
  values for mutant K320A, pH 7.8: Km(Ferulate) 4e-05 M
  values for mutant K320L/M293P, pH 7.8: Km(Ferulate) 4.6e-05 M
  values for mutant K320A/M293P, pH 7.8: Km(Ferulate) 5.8e-05 M
Arabidopsis thaliana: 4-coumarate---CoA ligase (EC 6.2.1.12), 4CL2 (Q9S725). Source: 4-Coumarate:coenzyme A ligase has the catalytic capacity to synthesize and reuse various (di)adenosine polyphosphates (PMID 12644689).
  forward direction
  values for mutant At4CL2 M293P/K320L, pH 7.8, 22.0 °C: Km(Ferulate) 4.6e-05 M
Arabidopsis thaliana: 4-coumarate---CoA ligase (EC 6.2.1.12), 4CL2 (Q9S725). Source: The substrate specificity-determining amino acid code of 4-coumarate:CoA ligase (PMID 12819348).
  forward direction
  values for mutant M293P/K320L, pH 7.8, 30.0 °C: Km(Ferulate) 3e-05 M
  values for mutant M293P/K320L/deltaV355, pH 7.8, 30.0 °C: Km(Ferulate) 7.7e-05 M
  values for mutant M293P/K320L/deltaL356, pH 7.8, 30.0 °C: Km(Ferulate) 5.5e-05 M
Arabidopsis thaliana: 4-coumarate---CoA ligase (EC 6.2.1.12), 4CL3 (Q9S777). Source: Three 4-coumarate:coenzyme A ligases in Arabidopsis thaliana represent two evolutionarily divergent classes in angiosperms (PMID 10417722).
  forward direction; rate law Michaelis-Menten; recombinant; pH 7.8, 22 °C; Km(Ferulate) 0.000166 M, concentration(Ferulate) 5e-06 to 0.0008 M, Vmax 1.6e-10 katal l^-1
Petroselinum crispum: 4-coumarate---CoA ligase (EC 6.2.1.12). Source: 4-Coumarate:CoA ligase from cell suspension cultures of Petroselinum hortense Hoffm. Partial purification, substrate specificity, and further properties (PMID 921295).
  forward direction; pH 7.8, 30 °C; concentration(ATP) 0.005 M, Km(Ferulate) 3.3e-05 M, concentration(Coenzyme A) 0.0003 M, Vmax 1.8e-11 katal, Vmax/Km(Ferulate) 5.5e-07 katal M^-1 , concentration(Ferulate) 0.0005 M

Reaction: ATP + Coenzyme A + Ferulate <-> Diphosphate + AMP + Feruloyl-CoA (SABIO-RK)
Pathways: Biosynthesis of secondary metabolites; Metabolic pathways; Phenylpropanoid biosynthesis
KEGG Reaction: R02194
MetaNetX Reaction: MNXR99582
Rhea Reaction: 36251
MetaCyc Reaction: 6.2.1.34-RXN